unm_swuv14b (ZFIN:ZDB-GENE-150729-14)
GO-CAM causal activity model. Organism: Danio rerio.

Annotated activities:
- ZDB-GENE-150729-14 acts causally upstream of or within digestive tract development [PMID 25824031]
- ZDB-GENE-150729-14 acts causally upstream of or within liver development [PMID 25824031]